ketomemicin B3, ketomemicin B4 biosynthetic gene cluster from Streptomyces mobaraensis NBRC 13819 = DSM 40847 (MIBiG BGC0001633)

Organism: Streptomyces mobaraensis NBRC 13819 = DSM 40847 (NCBI taxon 1223523)
Biosynthetic class: other
Locus: AORZ01000018.1, positions 52624-58838
Annotation: completeness unknown, quality questionable.

Compounds
- ketomemicin B3: C26H35N7O4, 509.2751 Da; SMILES N=C(N)NCCC[C@H](NC(=N)N)C(=O)N[C@@H](Cc1ccccc1)C(=O)C[C@@H](Cc2ccccc2)C(=O)O
- ketomemicin B4: C26H35N7O4, 509.2751 Da; SMILES N=C(N)NCCC[C@H](NC(=N)N)C(=O)N[C@H](Cc1ccccc1)C(=O)C[C@@H](Cc2ccccc2)C(=O)O

Genes, in cluster order
- H340_08821 (EMF00967.1; 313 aa, - strand): alcohol dehydrogenase. predicted role: biosynthetic, additional; domain order PKS_ER
- H340_08826 (EMF00968.1; 388 aa, - strand): glycine amidinotransferase. predicted role: biosynthetic; domains pgm_amidino
- H340_08831 (EMF00969.1; 436 aa, - strand): hypothetical protein. predicted role: biosynthetic; domains pgm1
- H340_08836 (EMF00970.1; 182 aa, - strand): dehydratase
- H340_08841 (EMF00971.1; 413 aa, - strand): hypothetical protein. predicted role: biosynthetic, additional; domain order Aminotran_1_2
- H340_08846 (EMF00972.1; 325 aa, - strand): HpcH/HpaI aldolase

References: PMID 28097768